alpha1-trehalose-monomyclolate (cpd16901) in ModelSEED biochemistry

formula C92H176O13, charge 0, mass 1488.0

Formed in:
- H2O + alpha1-trehalose-monomyclolate-phosphate <=> Phosphate + H+ + alpha1-trehalose-monomyclolate (rxn13549)
Consumed in:
- alpha1-trehalose-monomyclolate + cis-methoxy1-trehalose-monomyclolate <=> TRHL + trehalose-dimycolate--alpha-mycolate--methoxymycolate-tdm1 (rxn13533)
- alpha1-trehalose-monomyclolate + trans-methoxy-1-trehalose-monomyclolate <=> TRHL + trehalose-dimycolate--alpha-mycolate--methoxymycolate-tdm2 (rxn13534)
- alpha1-trehalose-monomyclolate + cis-keto1-trehalose-monomyclolate <=> TRHL + trehalose-dimycolate--alpha-mycolate--ketomycolate-tdm3 (rxn13535)
- alpha1-trehalose-monomyclolate + trans-keto-1-trehalose-monomyclolate <=> TRHL + trehalose-dimycolate--alpha-mycolate--methoxymycolate-tdm4 (rxn13536)